Murein Recycling in Escherichia coli UTI89
Subsystem of iUTI89_1310, a genome-scale metabolic model of Escherichia coli UTI89. It holds 37 reactions and 28 genes.

reaction | equation | compartment | EC | gene rule | PMID
Murein D,D-endopeptidase (murein3px4p) (periplasm) | H2O + Two disacharide linked murein units, tripeptide crosslinked tetrapeptide (A2pm->D-ala) (middle of chain) → Two linked disacharide tetrapeptide and tripeptide murein units (uncrosslinked, middle of chain) | periplasm | - | dacB [UTI89_C3615] or mepA [UTI89_C2613] or pbpG [UTI89_C2408] | -
Murein lytic transglycosylase (murein4p3p) (periplasm) | Two linked disacharide tetrapeptide and tripeptide murein units (uncrosslinked, middle of chain) → N-Acetyl-D-glucosamine(anhydrous)N-Acetylmuramyl-tripeptide + N-Acetyl-D-glucosamine(anhydrous)N-Acetylmuramyl-tetrapeptide | periplasm | - | mltE [UTI89_C1380] or yfhD [UTI89_C2878] or mltC [UTI89_C3354] or slt [UTI89_C5165] or mltA [UTI89_C3186] or mltB [UTI89_C3063] | -
N-Acetyl-D-glucosamine(anhydrous)N-Acetylmuramyl-tripeptide amidase (periplasm) | N-Acetyl-D-glucosamine(anhydrous)N-Acetylmuramyl-tripeptide + H2O → L-alanine-D-glutamate-meso-2,6-diaminoheptanedioate + N-Acetyl-D-glucosamine(anhydrous)N-Acetylmuramic acid | periplasm | - | amiA [UTI89_C2768] or amiC [UTI89_C3218] or amiB [UTI89_C4769] | -
Tripeptide (LalaDgluMdap) transport via ABC system (periplasm) | L-alanine-D-glutamate-meso-2,6-diaminoheptanedioate [periplasm] + ATP [cytosol] + H2O [cytosol] → L-alanine-D-glutamate-meso-2,6-diaminoheptanedioate [cytosol] + ADP [cytosol] + H+ [cytosol] + Phosphate [cytosol] | several | - | mppA [UTI89_C1601] and oppB [UTI89_C1442] and oppC [UTI89_C1443] and oppD [UTI89_C1444] and oppF [UTI89_C1445] | -
L-alanyl-gamma-D-glutamyl-meso-diaminopimelate hydrolase | L-alanine-D-glutamate-meso-2,6-diaminoheptanedioate + H2O → Meso-2,6-Diaminoheptanedioate + L-alanine-D-glutamate | cytosol | - | ycjI [UTI89_C1597] | -
L-alanyl-gamma-glutamate epimerase | L-alanine-D-glutamate ⇌ L-alanine-L-glutamate | cytosol | 5.1.1.20 | ycjG [UTI89_C1596] | -
L-alanyl-gamma-L-glutamate peptidase | L-alanine-L-glutamate + H2O → L-Alanine + L-Glutamate | cytosol | 3.4.13.18 | pepD [UTI89_C0277] | -
UDP-N-acetylmuramate:L-alanyl-gamma-D-glutamyl-meso-diaminopimelate ligase | L-alanine-D-glutamate-meso-2,6-diaminoheptanedioate + ATP + UDP-N-acetylmuramate → ADP + H+ + Phosphate + UDP-N-acetylmuramoyl-L-alanyl-D-gamma-glutamyl-meso-2,6-diaminopimelate | cytosol | - | yjfG [UTI89_C4837] | -
GlcNAc-anhMurNAc transport in via proton symport (periplasm) | N-Acetyl-D-glucosamine(anhydrous)N-Acetylmuramic acid [periplasm] + H+ [periplasm] → N-Acetyl-D-glucosamine(anhydrous)N-Acetylmuramic acid [cytosol] + H+ [cytosol] | several | - | ampG [UTI89_C0457] | -
N-Acetyl-D-glucosamine(anhydrous)N-Acetylmuramyl beta -1,4-N-acetylglucosaminidase | N-Acetyl-D-glucosamine(anhydrous)N-Acetylmuramic acid + H2O → N-Acetyl-D-glucosamine + 1,6-anhydrous-N-Acetylmuramate | cytosol | - | ycfO [UTI89_C1235] | -
N-acetylglucosamine kinase | N-Acetyl-D-glucosamine + ATP → N-Acetyl-D-glucosamine 6-phosphate + ADP + H+ | cytosol | 2.7.1.59 | ycfX [UTI89_C1247] | -
1,6-anhydrous-N-Acetylmuramate kinase | 1,6-anhydrous-N-Acetylmuramate + ATP + H2O → N-acetylmuramate 6-phosphate + ADP + H+ | cytosol | - | ydhH [UTI89_C1831] | -
GlcNAc-anhMurNAc tripeptide transport in via proton symport (periplasm) | N-Acetyl-D-glucosamine(anhydrous)N-Acetylmuramyl-tripeptide [periplasm] + H+ [periplasm] → N-Acetyl-D-glucosamine(anhydrous)N-Acetylmuramyl-tripeptide [cytosol] + H+ [cytosol] | several | - | ampG [UTI89_C0457] | -
N-Acetyl-D-glucosamine(anhydrous)N-Acetylmuramyl-tripeptide amidase | N-Acetyl-D-glucosamine(anhydrous)N-Acetylmuramyl-tripeptide + H2O → L-alanine-D-glutamate-meso-2,6-diaminoheptanedioate + N-Acetyl-D-glucosamine(anhydrous)N-Acetylmuramic acid | cytosol | - | ampD [UTI89_C0118] | -
N-Acetyl-D-glucosamine(anhydrous)N-Acetylmuramyl-tripeptide beta -1,4-N-acetylglucosaminidase | N-Acetyl-D-glucosamine(anhydrous)N-Acetylmuramyl-tripeptide + H2O → N-Acetyl-D-glucosamine + 1,6-anhydrous-N-Acetylmuramyl-tripeptide | cytosol | - | ycfO [UTI89_C1235] | -
Anhydrous-N-Acetylmuramyl-tripeptide amidase | 1,6-anhydrous-N-Acetylmuramyl-tripeptide + H2O → L-alanine-D-glutamate-meso-2,6-diaminoheptanedioate + 1,6-anhydrous-N-Acetylmuramate | cytosol | - | ampD [UTI89_C0118] | -
N-Acetyl-D-glucosamine(anhydrous)N-Acetylmuramyl-tetrapeptide amidase (periplasm) | N-Acetyl-D-glucosamine(anhydrous)N-Acetylmuramyl-tetrapeptide + H2O → L-alanine-D-glutamate-meso-2,6-diaminoheptanedioate-D-alanine + N-Acetyl-D-glucosamine(anhydrous)N-Acetylmuramic acid | periplasm | - | amiA [UTI89_C2768] or amiC [UTI89_C3218] or amiB [UTI89_C4769] | -
Tetrapeptide L,D-carboxypeptidase (periplasm) | L-alanine-D-glutamate-meso-2,6-diaminoheptanedioate-D-alanine + H2O → L-alanine-D-glutamate-meso-2,6-diaminoheptanedioate + D-Alanine | periplasm | - | - | -
Tetrapeptide (LalaDgluMdapDala) transport via ABC system (periplasm) | L-alanine-D-glutamate-meso-2,6-diaminoheptanedioate-D-alanine [periplasm] + ATP [cytosol] + H2O [cytosol] → L-alanine-D-glutamate-meso-2,6-diaminoheptanedioate-D-alanine [cytosol] + ADP [cytosol] + H+ [cytosol] + Phosphate [cytosol] | several | - | oppA [UTI89_C1441] and oppB [UTI89_C1442] and oppC [UTI89_C1443] and oppD [UTI89_C1444] and oppF [UTI89_C1445] | -
Tetrapeptide L,D-carboxypeptidase | L-alanine-D-glutamate-meso-2,6-diaminoheptanedioate-D-alanine + H2O → L-alanine-D-glutamate-meso-2,6-diaminoheptanedioate + D-Alanine | cytosol | - | ldcA [UTI89_C1378] | -
UDP-N-acetylmuramate:L-alanyl-gamma-D-glutamyl-meso-diaminopimelate-D-alanine ligase | L-alanine-D-glutamate-meso-2,6-diaminoheptanedioate-D-alanine + ATP + UDP-N-acetylmuramate → ADP + H+ + Phosphate + UDP-N-acetylmuramoyl-L-alanyl-D-gamma-glutamyl-meso-2,6-diaminopimelate-D-alanine | cytosol | - | yjfG [UTI89_C4837] | -
UDP-N-acetylmuramoyl-L-alanyl-D-gamma-glutamyl-meso-2,6-diaminopimelate-D-alanine L,D-carboxypeptidase | H2O + UDP-N-acetylmuramoyl-L-alanyl-D-gamma-glutamyl-meso-2,6-diaminopimelate-D-alanine → D-Alanine + UDP-N-acetylmuramoyl-L-alanyl-D-gamma-glutamyl-meso-2,6-diaminopimelate | cytosol | - | ldcA [UTI89_C1378] | -
N-Acetyl-D-glucosamine(anhydrous)N-Acetylmuramyl-tetrapeptide L,D-carboxypeptidase (periplasmic) | N-Acetyl-D-glucosamine(anhydrous)N-Acetylmuramyl-tetrapeptide + H2O → D-Alanine + N-Acetyl-D-glucosamine(anhydrous)N-Acetylmuramyl-tripeptide | periplasm | - | - | -
GlcNAc-anhMurNAc tetrapeptide transport in via proton symport (periplasm) | N-Acetyl-D-glucosamine(anhydrous)N-Acetylmuramyl-tetrapeptide [periplasm] + H+ [periplasm] → N-Acetyl-D-glucosamine(anhydrous)N-Acetylmuramyl-tetrapeptide [cytosol] + H+ [cytosol] | several | - | ampG [UTI89_C0457] | -
N-Acetyl-D-glucosamine(anhydrous)N-Acetylmuramyl-tetrapeptide amidase | N-Acetyl-D-glucosamine(anhydrous)N-Acetylmuramyl-tetrapeptide + H2O → L-alanine-D-glutamate-meso-2,6-diaminoheptanedioate-D-alanine + N-Acetyl-D-glucosamine(anhydrous)N-Acetylmuramic acid | cytosol | - | ampD [UTI89_C0118] | -
N-Acetyl-D-glucosamine(anhydrous)N-Acetylmuramyl-tetrapeptide L,D-carboxypeptidase | N-Acetyl-D-glucosamine(anhydrous)N-Acetylmuramyl-tetrapeptide + H2O → D-Alanine + N-Acetyl-D-glucosamine(anhydrous)N-Acetylmuramyl-tripeptide | cytosol | - | ldcA [UTI89_C1378] | -
N-Acetyl-D-glucosamine(anhydrous)N-Acetylmuramyl-tetrapeptide beta -1,4-N-acetylglucosaminidase | N-Acetyl-D-glucosamine(anhydrous)N-Acetylmuramyl-tetrapeptide + H2O → N-Acetyl-D-glucosamine + 1,6-anhydrous-N-Acetylmuramyl-tetrapeptide | cytosol | - | ycfO [UTI89_C1235] | -
Anhydrous-N-Acetylmuramyl-tetrapeptide amidase | 1,6-anhydrous-N-Acetylmuramyl-tetrapeptide + H2O → L-alanine-D-glutamate-meso-2,6-diaminoheptanedioate-D-alanine + 1,6-anhydrous-N-Acetylmuramate | cytosol | - | ampD [UTI89_C0118] | -
Anhydrous-N-Acetylmuramyl-tetrapeptide L,D-carboxypeptidase | 1,6-anhydrous-N-Acetylmuramyl-tetrapeptide + H2O → D-Alanine + 1,6-anhydrous-N-Acetylmuramyl-tripeptide | cytosol | - | ldcA [UTI89_C1378] | -
Murein D,D-endopeptidase (murein5px4p) (periplasm) | H2O + Two disacharide linked murein units, pentapeptide crosslinked tetrapeptide (A2pm->D-ala) (middle of chain) → Two linked disacharide pentapeptide and tetrapeptide murein units (uncrosslinked, middle of chain) | periplasm | - | dacB [UTI89_C3615] or mepA [UTI89_C2613] or pbpG [UTI89_C2408] | -
Murein D,D-endopeptidase (murein4px4px4p) (periplasm) | H2O + Three disacharide linked murein units (tetrapeptide crosslinked tetrapeptide (A2pm->D-ala) & tetrapeptide corsslinked tetrapeptide (A2pm->D-ala)) (middle of chain) → Three disacharide linked murein units (tetrapeptide crosslinked tetrapeptide (A2pm->D-ala), one uncrosslinked tetrapaptide) (middle of chain) | periplasm | - | dacB [UTI89_C3615] or mepA [UTI89_C2613] or pbpG [UTI89_C2408] | -
Murein lytic transglycosylase (murein4px4p4p) (periplasm) | Three disacharide linked murein units (tetrapeptide crosslinked tetrapeptide (A2pm->D-ala), one uncrosslinked tetrapaptide) (middle of chain) → N-Acetyl-D-glucosamine(anhydrous)N-Acetylmuramyl-tetrapeptide + Two disacharide linked murein units, tetrapeptide corsslinked tetrapeptide (A2pm->D-ala) (middle of chain) | periplasm | - | mltB [UTI89_C3063] or mltE [UTI89_C1380] or mltC [UTI89_C3354] or yfhD [UTI89_C2878] or slt [UTI89_C5165] or mltA [UTI89_C3186] | -
Murein D,D-endopeptidase (murein4px4p) (periplasm) | H2O + Two disacharide linked murein units, tetrapeptide corsslinked tetrapeptide (A2pm->D-ala) (middle of chain) → Two linked disacharide tetrapeptide murein units (uncrosslinked, middle of chain) | periplasm | - | dacB [UTI89_C3615] or mepA [UTI89_C2613] or pbpG [UTI89_C2408] | -
Murein lytic transglycosylase (murein4p4p) (periplasm) | Two linked disacharide tetrapeptide murein units (uncrosslinked, middle of chain) → 2 N-Acetyl-D-glucosamine(anhydrous)N-Acetylmuramyl-tetrapeptide | periplasm | - | yfhD [UTI89_C2878] or mltC [UTI89_C3354] or slt [UTI89_C5165] or mltA [UTI89_C3186] or mltB [UTI89_C3063] or mltE [UTI89_C1380] | -
Murein L,D-endopeptidase (murein3px3p) (periplasm) | H2O + Two disacharide linked murein units, tripeptide crosslinked tripeptide (A2pm->A2pm) (middle of chain) → Two linked disacharide tripeptide murein units (uncrosslinked, middle of chain) | periplasm | - | - | -
Murein lytic transglycosylase (murein3p3p) (periplasm) | Two linked disacharide tripeptide murein units (uncrosslinked, middle of chain) → 2 N-Acetyl-D-glucosamine(anhydrous)N-Acetylmuramyl-tripeptide | periplasm | - | mltE [UTI89_C1380] or mltC [UTI89_C3354] or yfhD [UTI89_C2878] or slt [UTI89_C5165] or mltA [UTI89_C3186] or mltB [UTI89_C3063] | -
Murein L,D-endopeptidase (murein5px3p) (periplasm) | H2O + Two disacharide linked murein units, pentapeptide corsslinked tripeptide (A2pm->A2pm) (middle of chain) → Two linked disacharide pentapeptide and tripeptide murein units (uncrosslinked, middle of chain) | periplasm | - | - | -